Reaction: Dihydrolipoamide + Oxidized glutathione <-> Lipoamide + 2 Reduced glutathione (SABIO-RK)
MetaNetX Reaction: MNXR131943

Saccharomyces cerevisiae: enzyme, GRX2 (P17695). Source: Two isoforms of Saccharomyces cerevisiae glutaredoxin 2 are expressed in vivo and localize to different subcellular compartments (PMID 11958675).
  - Dihydrolipoamide + Oxidized glutathione => Lipoamide + Reduced glutathione; recombinant; 25 °C; kcat/Km(Oxidized glutathione) 0.001192 ± 0.0003983 katal g^-1, kcat 14.3 s^-1, concentration(Dihydrolipoamide) 0.00064 M, concentration(Oxidized glutathione) 0.0005 M
Also curated for: Saccharomyces cerevisiae EC - (PMID 11958675).